Stat6: innate immunity interactions
Curated in InnateDB. Organism: Mus musculus.

Stat6 physically associates with Il9 promoter (physical association; Il9 DNA). chromatin immunoprecipitation array, T-helper 9 cell, spleen, PMID 24550509